# Phyh, phytanoyl-CoA 2-hydroxylase (Rattus norvegicus)

Lipid-related gene in the LIPID MAPS Proteome Database (LMP012861). Gene ID 114209. UniProt P57093.

Alternate names: phytanoyl-CoA dioxygenase, peroxisomal; phytanic acid oxidase; phytanoyl-CoA alpha-hydroxylase; phytanoyl-CoA hydroxylase (Refsum disease);
Map Location: 17q12.3
EC Number: 1.14.11.18
Summary: catalyzes the conversion of phytanoyl-CoA to 2-hydroxyphytanoyl-CoA; plays a role in phytanic acid alpha-oxidation [RGD, Feb 2006]
Catalytic Activity: Phytanoyl-CoA + 2-oxoglutarate + O(2) = 2- hydroxyphytanoyl-CoA + succinate + CO(2).
Cofactor: Name=Fe cation; Xref=ChEBI:CHEBI:24875;
Cofactor: Name=L-ascorbate; Xref=ChEBI:CHEBI:38290;
Function: Converts phytanoyl-CoA to 2-hydroxyphytanoyl-CoA.
Pathway: Lipid metabolism; fatty acid metabolism.
Similarity: Belongs to the PhyH family
Subcellular Location: Peroxisome.
Subunit: Interacts specifically with the immunophilin FKBP52 and PHYHIP
KEGG pathways: Peroxisome
BioCyc pathways: fatty acid alpha-oxidation II
Reactome pathways: Alpha-oxidation of phytanate; Metabolism; Metabolism of lipids and lipoproteins; Peroxisomal lipid metabolism
GO function: cofactor binding (IEA); L-ascorbic acid binding (IEA); metal ion binding (IEA); phytanoyl-CoA dioxygenase activity (IDA)
GO process: fatty acid alpha-oxidation (TAS); isoprenoid metabolic process (IEA); methyl-branched fatty acid metabolic process (IEA)
GO component: mitochondrion (IEA); peroxisome (IDA)
Domains: Phytanoyl-CoA dioxygenase